MNXR201781: reaction in the MetaNetX namespace

Reaction: L-lysyl-[lipoyl-carrier protein] (MNXM1090150) + (R)-dihydrolipoate (MNXM1370825) + ATP (MNXM3) = N(6)-[(R)-dihydrolipoyl]-L-lysyl-[lipoyl-carrier protein] (MNXM1091229) + diphosphate (MNXM11) + AMP (MNXM728294)
Not balanced or not checked.
Compounds:
- L-lysyl-[lipoyl-carrier protein] (MNXM1090150; rheaG:10500)
- (R)-dihydrolipoate (MNXM1370825; chebi:83093), C8H15O2S2, charge -1, SMILES O=C([O-])CCCC[C@@H](S)CCS
- ATP (MNXM3; chebi:30616), C10H12N5O13P3, charge -4, SMILES NC1=NC=NC2=C1N=CN2[C@@H]1O[C@H](COP(=O)([O-])OP(=O)([O-])OP(=O)([O-])[O-])[C@@H](O)[C@H]1O
- N(6)-[(R)-dihydrolipoyl]-L-lysyl-[lipoyl-carrier protein] (MNXM1091229; rheaG:16355)
- diphosphate (MNXM11; chebi:33019), HO7P2, charge -3, SMILES [H]OP(=O)([O-])OP(=O)([O-])[O-]
- AMP (MNXM728294; chebi:456215), C10H12N5O7P, charge -2, SMILES NC1=NC=NC2=C1N=CN2[C@@H]1O[C@H](COP(=O)([O-])[O-])[C@@H](O)[C@H]1O

The same reaction in each source database:
- Rhea 72679: (R)-dihydrolipoate + L-lysyl-[lipoyl-carrier protein] + ATP = N(6)-[(R)-dihydrolipoyl]-L-lysyl-[lipoyl-carrier protein] + AMP + diphosphate + H(+)
